serpentine (alkaloid)
Homo sapiens, Comparative Toxicogenomics Database, MeSH C009244

Serpentine (alkaloid) results in decreased activity of protein:
- CYP2D6 (PMID 15930738)

Interactions in context:
- serpentine (alkaloid) inhibits the reaction [CYP2D6 protein affects the metabolism of Dextromethorphan] (PMID 15930738)
